A human signalling or metabolic network element (an asterisk marks a variant)

Definition
(EspG,EspG2) -| (TUBA+TUBB)

Steps
1. (EspG,EspG2) (espG, espG2) inhibits (TUBA+TUBB) ((TUBA1A, TUBA1B, TUBA1C, TUBA3C, TUBA3D, TUBA3E, TUBA4A, TUBA8)+(TUBB, TUBB1, TUBB2A, TUBB2B, TUBB3, TUBB4A, TUBB4B, TUBB6, TUBB8)).

Perturbants
- K12785 (EspG)  espG; LEE-encoded effector EspG
- K12809 (EspG2)  espG2; T3SS secreted effector EspG-like protein

Genes
- TUBA1A; tubulin alpha 1a (GeneID 7846)
- TUBA1B; tubulin alpha 1b (GeneID 10376)
- TUBA1C; tubulin alpha 1c (GeneID 84790)
- TUBA3C; tubulin alpha 3c (GeneID 7278)
- TUBA3D; tubulin alpha 3d (GeneID 113457)
- TUBA3E; tubulin alpha 3e (GeneID 112714)
- TUBA4A; tubulin alpha 4a (GeneID 7277)
- TUBA8; tubulin alpha 8 (GeneID 51807)
- TUBB; tubulin beta class I (GeneID 203068)
- TUBB1; tubulin beta 1 class VI (GeneID 81027)
- TUBB2A; tubulin beta 2A class IIa (GeneID 7280)
- TUBB2B; tubulin beta 2B class IIb (GeneID 347733)
- TUBB3; tubulin beta 3 class III (GeneID 10381)
- TUBB4A; tubulin beta 4A class IVa (GeneID 10382)
- TUBB4B; tubulin beta 4B class IVb (GeneID 10383)
- TUBB6; tubulin beta 6 class V (GeneID 84617)
- TUBB8; tubulin beta 8 class VIII (GeneID 347688)

The network described above: Escherichia EspG to Microtubule-RHOA signaling pathway
KEGG network element N01286, Homo sapiens
Type: Pathogen

Network maps
- Pathogenic Escherichia coli (nt06180)

Pathways
- Pathogenic Escherichia coli infection (hsa05130)

Diseases
- Enterohemorrhagic Escherichia coli (EHEC) infection (H00277)
- Enteropathogenic Escherichia coli (EPEC) infection (H00278)

References
- Matsuzawa T et al. Enteropathogenic Escherichia coli activates the RhoA signaling pathway via the stimulation of GEF-H1. EMBO J 23:3570-82 (2004) PMID:15318166
